Pathway figure: IL‐22 in homeostasis and diseases of the skin
Paper: Role of IL‐22 in homeostasis and diseases of the skin. Daniel Villalba Lopez, et al. APMIS. 2022 Jun;130(6):314-322. PMC9324963, F2
Automatic matches of the figure's words to Homo sapiens gene names (unchecked): STAT3, JAK1, TYK2, STAT1, MTOR

Caption: IL‐22R and its intracellular signalling. The heterodimeric IL‐22R consists of the IL‐22R1 and the IL‐10R2. When IL‐22 is not sequestered by the soluble protein, IL‐22BP, it is able to bind the IL‐22 receptor. Upon this binding, intracellular signalling is initiated, which starts with the activation of the receptor‐associated JAKs and TYKs. Activation of these kinases mediates the phosphorylation of various STAT molecules, with STAT3 phosphorylation being the most pronounced. This phosphorylation allows STAT3 to form homodimers, which can translocate to the nucleus and regulate the transcription of STAT3‐responsive genes. Furthermore, STAT1 and STAT5 molecules are also activated. IL‐22R signalling is also seen to activate the MAPK pathways involving ERK1/2, JNK and p38, as well as the PI3K‐Akt‐mTOR pathway. Akt, protein kinase B; ERK, extracellular signal‐regulated kinase; IL‐10R, IL‐10 receptor; IL‐22BP, IL‐22‐binding protein; IL‐22R, IL‐22 receptor; JAK, Janus kinases; JNK, c‐Jun N‐terminal kinase; MAPK, mitogen‐activated protein kinase; mTOR, mammalian target of rapamycin; p38, p38 mitogen‐activated protein kinase; PI3K, phosphoinositide 3‐kinase; STAT, signal transducer of activated T cells; TYK, tyrosine kinases.
